2-aminoethoxydiphenyl borate
Rattus norvegicus, Comparative Toxicogenomics Database, MeSH C109986

Interactions in context:
- 2-aminoethoxydiphenyl borate inhibits the reaction [[PDGFB protein binds to PDGFB protein] which results in increased expression of ACTA2 mRNA] (PMID 23958495)
- 2-aminoethoxydiphenyl borate inhibits the reaction [[PDGFB protein binds to PDGFB protein] which results in increased expression of ACTA2 protein] (PMID 23958495)
- 2-aminoethoxydiphenyl borate inhibits the reaction [TGFB1 protein results in increased expression of ACTA2 mRNA] (PMID 25150141)
- 2-aminoethoxydiphenyl borate inhibits the reaction [TGFB1 protein results in increased expression of ACTA2 protein] (PMID 25150141)
- 2-aminoethoxydiphenyl borate inhibits the reaction [[PDGFB protein binds to PDGFB protein] which results in increased phosphorylation of AKT1 protein] (PMID 23958495)
- 2-aminoethoxydiphenyl borate inhibits the reaction [Cadmium Chloride results in increased phosphorylation of and results in increased activity of CAMK2A protein] (PMID 21933187)
- 2-aminoethoxydiphenyl borate inhibits the reaction [Ascorbic Acid inhibits the reaction [Dibutyl Phthalate results in decreased expression of CAT mRNA]] (PMID 32028152)
- 2-aminoethoxydiphenyl borate inhibits the reaction [[PDGFB protein binds to PDGFB protein] which results in increased expression of CCND1 protein] (PMID 23958495)
- 2-aminoethoxydiphenyl borate inhibits the reaction [[PDGFB protein binds to PDGFB protein] which results in increased expression of CDK4 protein] (PMID 23958495)
- 2-aminoethoxydiphenyl borate inhibits the reaction [[PDGFB protein binds to PDGFB protein] which results in increased expression of COL1A1 mRNA] (PMID 23958495)
- 2-aminoethoxydiphenyl borate inhibits the reaction [[PDGFB protein binds to PDGFB protein] which results in increased expression of COL1A1 protein] (PMID 23958495)
- 2-aminoethoxydiphenyl borate inhibits the reaction [TGFB1 protein results in increased expression of COL1A1 mRNA] (PMID 25150141)
- 2-aminoethoxydiphenyl borate inhibits the reaction [TGFB1 protein results in increased expression of COL1A1 protein] (PMID 25150141)
- 2-aminoethoxydiphenyl borate inhibits the reaction [Potassium results in increased phosphorylation of CREB1 protein] (PMID 11707519)
- 2-aminoethoxydiphenyl borate inhibits the reaction [Tetrachlorodibenzodioxin results in increased expression of CYP1A1 protein] (PMID 23298284)
- 2-aminoethoxydiphenyl borate inhibits the reaction [[EDN1 protein binds to and results in increased activity of EDNRB protein] which results in increased activity of NOS1 protein] (PMID 15245872)
- 2-aminoethoxydiphenyl borate inhibits the reaction [[EDN3 protein binds to and results in increased activity of EDNRB protein] which results in increased activity of NOS1 protein] (PMID 15245872)
- 2-aminoethoxydiphenyl borate inhibits the reaction [EDN3 protein results in increased secretion of Norepinephrine] (PMID 14759557)
- 2-aminoethoxydiphenyl borate inhibits the reaction [Ascorbic Acid inhibits the reaction [Dibutyl Phthalate results in decreased expression of GPX1 mRNA]] (PMID 32028152)
- 2-aminoethoxydiphenyl borate inhibits the reaction [Ascorbic Acid inhibits the reaction [Dibutyl Phthalate results in decreased expression of GR mRNA]] (PMID 32028152)
- 2-aminoethoxydiphenyl borate inhibits the reaction [[3,5-dihydroxyphenylglycine results in increased activity of GRM1 protein] which results in increased abundance of Calcium] (PMID 14622174)
- 2-aminoethoxydiphenyl borate inhibits the reaction [Ascorbic Acid inhibits the reaction [Dibutyl Phthalate results in decreased expression of GST mRNA]] (PMID 32028152)
- 2-aminoethoxydiphenyl borate inhibits the reaction [cadmium acetate affects the localization of [LAMP1 protein co-treated with MAP1LC3B protein]] (PMID 28347754)
- 2-aminoethoxydiphenyl borate inhibits the reaction [cadmium acetate affects the localization of [RAB7A protein co-treated with MAP1LC3B protein]] (PMID 28347754)
- 2-aminoethoxydiphenyl borate inhibits the reaction [[PDGFB protein binds to PDGFB protein] which results in increased phosphorylation of MAPK1 protein] (PMID 23958495)
- 2-aminoethoxydiphenyl borate inhibits the reaction [Potassium results in increased phosphorylation of MAPK1 protein] (PMID 11707519)
- 2-aminoethoxydiphenyl borate inhibits the reaction [[PDGFB protein binds to PDGFB protein] which results in increased phosphorylation of MAPK3 protein] (PMID 23958495)
- 2-aminoethoxydiphenyl borate inhibits the reaction [Potassium results in increased phosphorylation of MAPK3 protein] (PMID 11707519)
- 2-aminoethoxydiphenyl borate inhibits the reaction [Phenylephrine results in increased expression of NPPA mRNA] (PMID 16787574)
- chelerythrine promotes the reaction [2-aminoethoxydiphenyl borate inhibits the reaction [Phenylephrine results in increased expression of NPPA mRNA]] (PMID 16787574)
- 2-aminoethoxydiphenyl borate inhibits the reaction [[PDGFB protein binds to PDGFB protein] which results in increased expression of PCNA protein] (PMID 23958495)
- 2-aminoethoxydiphenyl borate inhibits the reaction [[PDGFB protein binds to PDGFB protein] which results in increased phosphorylation of RPS6KB1 protein] (PMID 23958495)
- 2-aminoethoxydiphenyl borate results in decreased activity of [PDGFB protein binds to PDGFB protein] (PMID 23958495)
- 2-aminoethoxydiphenyl borate inhibits the reaction [TGFB1 protein results in increased expression of TRPM7 protein] (PMID 25150141)
- 2-aminoethoxydiphenyl borate binds to and results in increased activity of TRPV1 protein (PMID 18550765)
- 2-aminoethoxydiphenyl borate binds to and results in increased activity of TRPV2 protein (PMID 18550765)

Effects on cell and tissue processes:
- 2-aminoethoxydiphenyl borate inhibits the reaction [cadmium acetate results in decreased autophagosome maturation], in Kidney Tubules, Proximal, Cells, Cultured (PMID 28347754)
- 2-aminoethoxydiphenyl borate inhibits the reaction [cadmium acetate affects calcium ion homeostasis], in Kidney Tubules, Proximal, Cells, Cultured (PMID 28347754)
- 2-aminoethoxydiphenyl borate inhibits the reaction [Morphine results in increased calcium-mediated signaling], in Myocytes, Cardiac, Cells, Cultured (PMID 15345483)
- 2-aminoethoxydiphenyl borate inhibits the reaction [Ozone results in increased cell death], in Spinal Cord, Neurons, Cells, Cultured (PMID 25193615)
- 2-aminoethoxydiphenyl borate affects the reaction [[[gold tetrachloride, acid results in increased abundance of Gold] which affects cellular calcium ion homeostasis] which results in increased uptake of and results in increased abundance of Calcium], in Basophils, Cell Line, Tumor (PMID 21376117)
- 2-aminoethoxydiphenyl borate inhibits the reaction [[methylmercuric chloride affects cellular calcium ion homeostasis] which results in increased abundance of Calcium], in Cerebral Cortex, Neurons, Cells, Cultured, Cytosol (PMID 35678294)
- 2-aminoethoxydiphenyl borate inhibits the reaction [[methylmercuric chloride affects endoplasmic reticulum calcium ion homeostasis] which results in increased export of Calcium], in Cerebral Cortex, Neurons, Cells, Cultured, Endoplasmic Reticulum (PMID 35678294)
- 2-aminoethoxydiphenyl borate inhibits the reaction [Ozone affects endoplasmic reticulum calcium ion homeostasis], in Spinal Cord, Neurons, Cells, Cultured (PMID 25193615)
- 2-aminoethoxydiphenyl borate inhibits the reaction [GAST protein results in increased histamine secretion mediated by immunoglobulin], in Stomach, Enterochromaffin-like Cells, Cells, Cultured (PMID 11788349)
- 2-aminoethoxydiphenyl borate inhibits the reaction [[gold tetrachloride, acid results in increased abundance of Gold] which results in increased mast cell degranulation], in Basophils, Cell Line, Tumor (PMID 21376117)
- 2-aminoethoxydiphenyl borate inhibits the reaction [[[gold tetrachloride, acid results in increased abundance of Gold] which results in increased mast cell degranulation] which results in increased export of HEXB protein], in Basophils, Cell Line, Tumor (PMID 21376117)
- 2-aminoethoxydiphenyl borate promotes the reaction [[[gold tetrachloride, acid results in increased abundance of Gold] which results in increased mast cell degranulation] which results in increased secretion of Leukotriene C4], in Basophils, Cell Line, Tumor (PMID 21376117)
- 2-aminoethoxydiphenyl borate inhibits the reaction [[methylmercuric chloride affects mitochondrial calcium ion homeostasis] which results in increased abundance of Calcium], in Cerebral Cortex, Neurons, Cells, Cultured, Mitochondria (PMID 35678294)
- 2-aminoethoxydiphenyl borate inhibits the reaction [GAST protein results in increased monoatomic ion transport], in Stomach, Enterochromaffin-like Cells, Cells, Cultured (PMID 11788349)
- 2-aminoethoxydiphenyl borate inhibits the reaction [Lead results in increased negative regulation of endoplasmic reticulum calcium ion concentration], in Kidney Tubules, Proximal, Cells, Cultured (PMID 25921245)
- 2-aminoethoxydiphenyl borate inhibits the reaction [Lead results in increased positive regulation of apoptotic process], in Kidney Tubules, Proximal, Cells, Cultured (PMID 25921245)
- 2-aminoethoxydiphenyl borate inhibits the reaction [Lead results in increased positive regulation of mitochondrial calcium ion concentration], in Kidney Tubules, Proximal, Cells, Cultured (PMID 25921245)
- 2-aminoethoxydiphenyl borate inhibits the reaction [Lead results in increased positive regulation of release of sequestered calcium ion into cytosol], in Kidney Tubules, Proximal, Cells, Cultured (PMID 25921245)
- 2-aminoethoxydiphenyl borate inhibits the reaction [Thapsigargin results in increased positive regulation of store-operated calcium channel activity], in Basophils, Cell Line, Tumor (PMID 19467708)
- 2-aminoethoxydiphenyl borate inhibits the reaction [triphenyltin affects synaptic transmission, glycinergic], in Spinal Cord, Neurons, Cells, Cultured (PMID 30439410)
- 2-aminoethoxydiphenyl borate inhibits the reaction [Phenylephrine results in increased vasoconstriction], in Aorta (PMID 34411564)
